MTND5P10 (Homo sapiens): relations recorded in Comparative Toxicogenomics Database

MTND5P10 is affected by butan-1-ol [PMID 29432896]; chloropicrin [PMID 26352163]; temozolomide [PMID 31758290].